# 8-D-Olivosyl-landomycin
KEGG compound C18778
Also called: Landomycin I

Properties:
- Formula: C25H24O9
- Exact mass: 468.1420
- Mol weight: 468.45

Reactions:
- 8-D-Olivosyl-landomycin <=> Landomycin D (R09348)
- Landomycin H <=> 8-D-Olivosyl-landomycin (R09357)

Pathways:
- Biosynthesis of type II polyketide products (map01057)
- Biosynthesis of secondary metabolites (map01110)

Classification:
- Lipids > PK  Polyketides > PK08 Angucyclines
- Glycosides > O-glycosides > Anthraquinone glycosides

Cross-references:
- PubChem: 124489452
